GNE-617
Homo sapiens, Comparative Toxicogenomics Database, MeSH C000591022

Effects on cell and tissue processes:
- GNE-617 results in decreased erythrocyte development, in Megakaryocytes (PMID 25894564)
- Niacin inhibits the reaction [GNE-617 results in decreased erythrocyte development], in Megakaryocytes (PMID 25894564)
- GNE-617 results in decreased megakaryocyte development, in Megakaryocytes (PMID 25894564)
- GNE-617 results in increased negative regulation of cell growth, in Megakaryocytes (PMID 25894564)
- Niacin inhibits the reaction [GNE-617 results in increased negative regulation of cell growth], in Megakaryocytes (PMID 25894564)
- GNE-617 results in increased negative regulation of cell population proliferation, in Megakaryocytes (PMID 25894564)
- Niacin inhibits the reaction [GNE-617 results in increased negative regulation of cell population proliferation], in Megakaryocytes (PMID 25894564)
